glyceryl monostearate
Danio rerio, Comparative Toxicogenomics Database, MeSH C048159

Effects on cell and tissue processes:
- [bisphenol A affects lipid metabolic process] which affects the abundance of glyceryl monostearate, in Tissues (PMID 36152365)
- [bisphenol AF affects lipid metabolic process] which affects the abundance of glyceryl monostearate, in Tissues (PMID 36152365)
- [bisphenol B affects lipid metabolic process] which affects the abundance of glyceryl monostearate, in Tissues (PMID 36152365)
- [bisphenol F affects lipid metabolic process] which affects the abundance of glyceryl monostearate, in Tissues (PMID 36152365)
- [bisphenol S affects lipid metabolic process] which affects the abundance of glyceryl monostearate, in Tissues (PMID 36152365)
